4-methylphenyl 5-phospho-alpha-D-ribofuranoside (cpd32773) in ModelSEED biochemistry

formula C12H15O8P, charge -2, mass 318.219; SMILES Cc1ccc(O[C@H]2O[C@H](COP(=O)([O-])[O-])[C@@H](O)[C@H]2O)cc1; InChIKey GMYKEMRLZZRUFT-KKOKHZNYSA-L

Synonyms: 4-methylphenyl ribotide phosphate; alpha-cresolyl-ribotide

MetaCyc CPD-18105

Formed in:
- Nicotinate ribonucleotide + p-Cresol => H+ + Niacin + 4-methylphenyl 5-phospho-alpha-D-ribofuranoside (rxn44689)
Consumed in:
- Adenosylcobinamide-GDP + 4-methylphenyl 5-phospho-alpha-D-ribofuranoside <=> H+ + GMP + 4-methylphenyl adenosylcobamide 5'-phosphate (rxn45708)